Cadmium Chloride
Ruditapes philippinarum, Comparative Toxicogenomics Database, MeSH D019256

Cadmium Chloride affects the expression of mRNA:
- GSTS2, GSTS3 (PMID 22261036)

Cadmium Chloride results in increased expression of mRNA:
- SOD1 (PMID 21712065)

Interactions in context:
- Benzo(a)pyrene promotes the reaction [Cadmium Chloride results in increased expression of SOD1 mRNA] (PMID 21712065)
- Cadmium Chloride promotes the reaction [Benzo(a)pyrene results in increased expression of SOD1 mRNA] (PMID 21712065)
